EC 3.1.2.28: 1,4-dihydroxy-2-naphthoyl-CoA hydrolase

Reaction catalysed:
- 1,4-dihydroxy-2-naphthoyl-CoA + H2O = 1,4-dihydroxy-2-naphthoate + CoA + H(+)
Comments:
- This enzyme participates in the synthesis of menaquinones, phylloquinone, as well as several plant pigments.
- The enzyme from the cyanobacterium Synechocystis sp. PCC 6803 does not accept benzoyl-CoA or phenylacetyl-CoA as substrates.
- Formerly EC 3.1.2.n1.
Class: Hydrolases (EC 3.-.-.-) > Acting on ester bonds (EC 3.1.-.-) > Thiolester hydrolases (EC 3.1.2.-)
Rhea reactions: 1,4-dihydroxy-2-naphthoyl-CoA + H2O = 1,4-dihydroxy-2-naphthoate + CoA + H(+) (RHEA:26309)
Pathways recorded on its proteins:
- Quinol/quinone metabolism; 1,4-dihydroxy-2-naphthoate biosynthesis; 1,4-dihydroxy-2-naphthoate from chorismate (33)
- Cofactor biosynthesis; phylloquinone biosynthesis (32)
- Quinol/quinone metabolism; menaquinone biosynthesis (2)

Swiss-Prot proteins (34 in 34 organisms):
- Acaryochloris marina (strain MBIC 11017): AM1_3146 (B0CEN8)
- Crocosphaera subtropica (strain ATCC 51142 / BH68) (Cyanothece sp. (strain ATCC 51142)): cce_1832 (B1WZN0)
- Escherichia coli (strain K12): menI (P77781)
- Gloeothece citriformis (strain PCC 7424) (Cyanothece sp. (strain PCC 7424)): PCC7424_0457 (B7KDA3)
- Listeria monocytogenes serotype 1/2a (strain 10403S): menI (A0A0H3GEM5)
- Microcystis aeruginosa (strain NIES-843 / IAM M-2473): MAE_08510 (B0JQL4)
- Nostoc punctiforme (strain ATCC 29133 / PCC 73102): Npun_F6457 (B2IZ83)
- Nostoc sp. (strain PCC 7120 / SAG 25.82 / UTEX 2576): alr2465 (Q8YU89)
- Parasynechococcus marenigrum (strain WH8102): SYNW2301 (Q7U3X6)
- Picosynechococcus sp. (strain ATCC 27264 / PCC 7002 / PR-6) (Agmenellum quadruplicatum): SYNPCC7002_A1284 (B1XL26)
- Prochlorococcus marinus (strain AS9601): A9601_01911 (A2BNW8)
- Prochlorococcus marinus (strain MIT 9211): P9211_01911 (A9BD34)
- Prochlorococcus marinus (strain MIT 9215): P9215_01911 (A8G2H9)
- Prochlorococcus marinus (strain MIT 9301): P9301_01931 (A3PAP1)
- Prochlorococcus marinus (strain MIT 9303): P9303_27301 (A2CDA0)
- Prochlorococcus marinus (strain MIT 9312): PMT9312_0175 (Q31D08)
- Prochlorococcus marinus (strain MIT 9313): PMT_2055 (Q7V4A7)
- Prochlorococcus marinus (strain MIT 9515): P9515_02021 (A2BUF0)
- Prochlorococcus marinus (strain NATL1A): NATL1_02481 (A2C002)
- Prochlorococcus marinus (strain NATL2A): PMN2A_1541 (Q46HJ9)
- Prochlorococcus marinus (strain SARG / CCMP1375 / SS120): Pro_0198 (Q7VE16)
- Prochlorococcus marinus subsp. pastoris (strain CCMP1986 / NIES-2087 / MED4): PMM0173 (Q7V3A9)
- Rippkaea orientalis (strain PCC 8801 / RF-1) (Cyanothece sp. (strain PCC 8801)): PCC8801_1849 (B7JXS8)
- Synechococcus elongatus (strain ATCC 33912 / PCC 7942 / FACHB-805) (Anacystis nidulans R2): Synpcc7942_1744 (Q31ME5)
- Synechococcus sp. (strain ATCC 27144 / PCC 6301 / SAUG 1402/1) (Anacystis nidulans): syc2347_c (Q5MZI3)
- Synechococcus sp. (strain CC9311): sync_2650 (Q0I6T4)
- Synechococcus sp. (strain CC9605): Syncc9605_2435 (Q3AGW5)
- Synechococcus sp. (strain CC9902): Syncc9902_2116 (Q3AVZ5)
- Synechococcus sp. (strain RCC307): SynRCC307_2256 (A5GWA0)
- Synechococcus sp. (strain WH7803): SynWH7803_2315 (A5GP76)
- Synechocystis sp. (strain ATCC 27184 / PCC 6803 / Kazusa): slr0204 (Q55777)
- Thermosynechococcus vestitus (strain NIES-2133 / IAM M-273 / BP-1): tll0488 (Q8DLK3)
- Trichodesmium erythraeum (strain IMS101): Tery_4064 (Q10XE8)
- Trichormus variabilis (strain ATCC 29413 / PCC 7937) (Anabaena variabilis): Ava_0397 (Q3MG63)
